# CCDC69
Organism: Homo sapiens
Identifier: A6NI79
Protein name: Coiled-coil domain-containing protein 69

Regulation collected from pathway and interaction resources:
- E2F4 (Transcription factor E2F4) regulates transcription of CCDC69 [HTRIdb; PMID 17531812]

Intercellular roles and location: intracellular